PRIMARY_ROOT
Arabidopsis thaliana, PlantGSEA

PO:0020127 primary root

Collection: other

Genes (25):
- ABCC4 (multidrug resistance-associated protein 4)
- AIB (ABA-inducible BHLH-type transcription factor)
- ARI10 (RING/U-box superfamily protein)
- AT1G17310 (MADS-box transcription factor family protein)
- AT1G53620 (uncharacterized protein)
- AT1G68670 (myb-like transcription factor family protein)
- AT2G22760 (basic helix-loop-helix (bHLH) DNA-binding superfamily protein)
- AT5G28520 (Mannose-binding lectin superfamily protein)
- AT5G38195 (Bifunctional inhibitor/lipid-transfer protein/seed storage 2S albumin superfamily protein)
- BLOS1 (GCN5L1 family protein)
- CEP3 (Cysteine proteinases superfamily protein)
- CUL4 (cullin4)
- ERD9 (Glutathione S-transferase family protein)
- HB6 (homeobox protein 6)
- IMPA-7 (importin alpha isoform 7)
- MLO14 (Seven transmembrane MLO family protein)
- NLM1 (NOD26-like major intrinsic protein 1)
- PRHA (pathogenesis related homeodomain protein A)
- PUCHI (Integrase-type DNA-binding superfamily protein)
- SK11 (SKP1-like 11)
- SK9 (SKP1-like 9)
- SKP1 (S phase kinase-associated protein 1)
- sks10 (SKU5 similar 10)
- U2AF35B (Zinc finger C-x8-C-x5-C-x3-H type family protein)
- WOX7 (WUSCHEL related homeobox 7)
